Text mining of the figure suggests these Homo sapiens genes: MYD88, TLR6, IK, LEPR, FGF10, ERBB2, CD40, CAST, GLMN, STAT3, NFATC3, TNF

Caption: Schematic diagram showing the proposed signalling pathways for inflammatory and autoimmunity‐associated gene expression via Ca2+ and Ca2+‐dependent/‐binding proteins. Upper part, colour‐coded representation of the pathways by which the genes of interest can be affected by the calcium signalling pathway proteins in response to the cytosolic Ca2+ rise induced by celastrol treatment; lower part, network map linking the calcium signalling pathway proteins to their effects on the calcium‐modulated genes and five RA pathogenic factors (anti‐apoptosis, proliferation, inflammation and immunity, angiogenesis, migration, and invasion). Genes and pathways are colour‐coded according to the upper part. RA pathogenesis factor colours are only linked to their coloured asterisks (*) and are independent of the gene and pathway colour‐coding
Paper: Ca2+ signalling plays a role in celastrol‐mediated suppression of synovial fibroblasts of rheumatoid arthritis patients and experimental arthritis in rats. Vincent Kam Wai Wong, et al. Br J Pharmacol. 2019 Aug;176(16):2922-2944. PMC6637043, F9
Pathway figure: Schematic diagram showing the proposed signalling pathways for inflammatory and autoimmunity‐associated gene expression via Ca2+ and Ca2+‐dependent/‐binding proteins
